Syntheses of Imidazopyridines
Recent Syntheses of PI3K/Akt/mTOR Signaling Pathway Inhibitors. Mark E. Welker, et al. Bioorg Med Chem. ;21(14):4063-4091. PMC3711139, F43

Possible Mus musculus genes, matched automatically to the figure's text: Br, Nme2, Cat
